Organism: Homo sapiens

Ligands in cell-cell communication lists:
1. STUB1 (E3 ubiquitin-protein ligase CHIP): listed by Cellinker (via LIANA)

Receptor: DNAJA3
Protein name: DnaJ homolog subfamily A member 3, mitochondrial